# FOXN2
Organism: Homo sapiens
Identifier: P32314
Protein name: Forkhead box protein N2

Regulation collected from pathway and interaction resources:
- RPS6KA3 (Ribosomal protein S6 kinase alpha-3) inhibits FOXN2 [PhosphoSite, SIGNOR; PMID 29396548]
- Signalling regulators without a cited paper, each activates FOXN2: CDK4 [Wang]
- AR (Androgen receptor) regulates transcription of FOXN2 [HTRIdb; PMID 20610535]
- FOXP3 (Forkhead box protein P3) regulates transcription of FOXN2 [HTRIdb; PMID 20554955]
- hsa-miR-188 targets the mRNA of FOXN2 [miRTarBase; PMID 35008435]
- Phosphorylation at Ser365 by RPS6KA3 [PhosphoSite, SIGNOR; PMID 29396548]
- Phosphorylation at Ser369 by RPS6KA3 [PhosphoSite, SIGNOR; PMID 29396548]
- Binding partners, no direction known: FBXW11 [HINT, IntAct; PMID 25609649, 33961781]; RFX1 [HINT, IntAct; PMID 25609649, 33961781]

Intercellular roles and location: intracellular